# Nelarabine (JAN/USAN/INN)
KEGG drug D05134
Also called: Nelzarabine (USAN); Arranon (TN)

[Properties]
Formula: C11H15N5O5
Exact mass: 297.1073
Mol weight: 297.27

[Efficacy]
Antineoplastic, Antimetabolite

[Diseases]
T-cell acute lymphoblastic leukemia
T-cell lymphoblastic lymphoma

[Targets]
DNA polymerase

[Metabolism]
Enzyme: ADA

[Class]
Antineoplastic
DG02018  Antimetabolite
DG01958  Nucleic acid derivative, antineoplastic
DG01439  Arabinofuranosyl type antineoplastic
Metabolizing enzyme substrate
DG02983  ADA substrate

[Classification]
Anatomical Therapeutic Chemical (ATC) classification > L ANTINEOPLASTIC AND IMMUNOMODULATING AGENTS > L01 ANTINEOPLASTIC AGENTS > L01B ANTIMETABOLITES > L01BB Purine analogues > L01BB07 Nelarabine
USP drug classification > Antineoplastics > Antimetabolites > Nelarabine
Therapeutic category of drugs in Japan > 4  Agents affecting cellular function > 42  Antineoplastics > 422  Antimetabolites > 4229  Others
Drug groups > Antineoplastic > DG02018  Antimetabolite > DG01958  Nucleic acid derivative, antineoplastic > DG01439  Arabinofuranosyl type antineoplastic
Drug groups > Metabolizing enzyme substrate > DG02983  ADA substrate
Drug classes > Antineoplastic > DG02018  Antimetabolite
New drug approvals in the USA [br08319.html] > New molecular entities and new therapeutic biological products
New drug approvals in Europe [br08329.html] > European public assessment reports (EPAR) authorised medicine
New drug approvals in Japan [br08318.html] > Drugs with new active ingredients
New drug approvals in the USA, Europe and Japan [br08328.html] > Approval dates by FDA, EMA and PMDA
Drug metabolizing enzymes and transporters [br08309.html] > Drug metabolizing enzymes

[Comment]
Therapeutic category: 4229
ATC code: L01BB07
Product: D05134<JP/US>

[Cross-references]
CAS: 121032-29-9
PubChem: 47206859
ChEBI: 63612
LigandBox: D05134
